Enzyme: acetyl-CoA-benzylalcohol acetyltransferase
EC 2.3.1.224
Class: Transferases > Acyltransferases > Transferring groups other than aminoacyl groups
Systematic name: acetyl-CoA:benzylalcohol O-acetyltransferase
Also called: BEAT

Reaction
* (1) acetyl-CoA + benzyl alcohol = CoA + benzyl acetate
* (2) acetyl-CoA + cinnamyl alcohol = CoA + cinnamyl acetate

Reactions in KEGG
* Acetyl-CoA + Benzyl alcohol <=> CoA + Benzyl acetate (R10473)
* Acetyl-CoA + Cinnamyl alcohol <=> CoA + Cinnamyl acetate (R10474)

Substrates
* acetyl-CoA; benzyl alcohol; cinnamyl alcohol

Products
* CoA; benzyl acetate; cinnamyl acetate

Comment
* The enzyme is found in flowers like Clarkia breweri, where it is important for floral scent production. Unlike EC 2.3.1.84, alcohol O-acetyltransferase, this enzyme is active with alcohols that contain a benzyl ring.

Orthologs
* acetyl-CoA-benzylalcohol acetyltransferase (BEAT, K21380)

History
* EC 2.3.1.224 created 2013

References
* Dudareva N et al. Acetyl-CoA:benzylalcohol acetyltransferase--an enzyme involved in floral scent production in Clarkia breweri. Plant J 14:297-304 (1998) PMID:9628024
